A lipid-related gene of Danio rerio (LIPID MAPS Proteome Database).

EC Number: 2.4.1.206
Catalytic Activity: UDP-N-acetyl-D-glucosamine + beta-D- galactosyl-(1->4)-beta-D-glucosyl-(1<->1)-ceramide = UDP + N- acetyl-beta-D-glucosaminyl-(1->3)-beta-D-galactosyl-(1->4)-beta-D- glucosyl-(1<->1)-ceramide.
Function: Beta-1,3-N-acetylglucosaminyltransferase that plays a key role in the synthesis of lacto- or neolacto-series carbohydrate chains on glycolipids. {ECO:0000250}.
Induction: Hedgehog signaling is required for expression in embryonic lens. {ECO:0000269 PubMed:14579371}.
Pathway: Protein modification; protein glycosylation.
Similarity: Belongs to the glycosyltransferase 31 family. {ECO:0000305}.
Subcellular Location: Golgi apparatus membrane {ECO:0000250}; Single-pass type II membrane protein {ECO:0000250}.
KEGG pathways: Glycosphingolipid biosynthesis - lacto and neolacto series; Metabolic pathways
GO function: galactosyltransferase activity (IEA); lactosylceramide 1,3-N-acetyl-beta-D-glucosaminyltransferase activity (IEA)
GO process: protein glycosylation (IEA)
GO component: Golgi apparatus (IEA); integral component of membrane (IEA)
Domains: Glycosyl transferase, family 31

Together, these records describe b3gnt5a, UDP-GlcNAc:betaGal beta-1,3-N-acetylglucosaminyltransferase 5a (Danio rerio).